Pathway: glycolysis
Organism: Escherichia coli (strain K12)

Class: Carbohydrate degradation

Sub-pathway: D-glyceraldehyde 3-phosphate and glycerone phosphate from D-glucose
Step 2 of 4: Glucose-6-phosphate isomerase, gene pgi (b4025), UniProt P0A6T1, EC 5.3.1.9
  alpha-D-glucose 6-phosphate = beta-D-fructose 6-phosphate [RHEA:11816]
  Regulation: Inhibited by sorbitol-6-phosphate (S6P) and activated by CsrA.
  Location: Cytoplasm
  Evidence for the pathway: by sequence model
Step 3 of 4: ATP-dependent 6-phosphofructokinase isozyme 1, gene pfkA (b3916), UniProt P0A796, EC 2.7.1.11
  beta-D-fructose 6-phosphate + ATP = beta-D-fructose 1,6-bisphosphate + ADP + H(+) [RHEA:16109] PMID:2953977, PMID:3158524
  D-sedoheptulose 7-phosphate + ATP => D-sedoheptulose 1,7-bisphosphate + ADP + H(+) [RHEA:31443] PMID:19756045
  Cofactors: Mg(2+)
  Regulation: Allosterically activated by ADP and other diphosphonucleosides, and allosterically inhibited by phosphoenolpyruvate.
  Location: Cytoplasm
  Evidence for the pathway: by sequence model
Step 3 of 4: ATP-dependent 6-phosphofructokinase isozyme 2, gene pfkB (b1723), UniProt P06999, EC 2.7.1.11
  beta-D-fructose 6-phosphate + ATP = beta-D-fructose 1,6-bisphosphate + ADP + H(+) [RHEA:16109] PMID:16866375, PMID:23823238
  Cofactors: Mg(2+)
  Regulation: Allosterically inhibited by ATP. Allosteric ATP-binding requires the presence of the substrate ATP. Inhibited by monovalent cations with ionic radii larger than Na(+) (e.g. K(+), Cs(+)). The monovalent cations increase the affinity of the allosteric site for ATP. PFK-2 is sensitive to inhibition by fructose 1,6-diphosphate.
Step 4 of 4: Fructose-bisphosphate aldolase class 2, gene fbaA (b2925), UniProt P0AB71, EC 4.1.2.13
  beta-D-fructose 1,6-bisphosphate = D-glyceraldehyde 3-phosphate + dihydroxyacetone phosphate [RHEA:14729] PMID:10712619
  D-sedoheptulose 1,7-bisphosphate => D-erythrose 4-phosphate + dihydroxyacetone phosphate [RHEA:30167] PMID:19756045
  Cofactors: Zn(2+)

Sub-pathway: D-glyceraldehyde 3-phosphate from glycerone phosphate
Step 1 of 1: Triosephosphate isomerase, gene tpiA (b3919), UniProt P0A858, EC 5.3.1.1
  D-glyceraldehyde 3-phosphate = dihydroxyacetone phosphate [RHEA:18585] PMID:6092857, PMID:9442062
  Location: Cytoplasm
  Function: Involved in the gluconeogenesis. Catalyzes stereospecifically the conversion of dihydroxyacetone phosphate (DHAP) to D-glyceraldehyde-3-phosphate (G3P).
  Evidence for the pathway: by sequence model

Sub-pathway: pyruvate from D-glyceraldehyde 3-phosphate
Step 1 of 5: Glyceraldehyde-3-phosphate dehydrogenase A, gene gapA (b1779), UniProt P0A9B2, EC 1.2.1.12
  D-glyceraldehyde 3-phosphate + phosphate + NAD(+) = (2R)-3-phospho-glyceroyl phosphate + NADH + H(+) [RHEA:10300] PMID:2659073
  Location: Cytoplasm
  Function: Catalyzes the oxidative phosphorylation of glyceraldehyde 3-phosphate (G3P) to 1,3-bisphosphoglycerate (BPG) using the cofactor NAD. The first reaction step involves the formation of a hemiacetal intermediate between G3P and a cysteine residue, and this hemiacetal intermediate is then oxidized to a thioester, with concomitant reduction of NAD to NADH. The reduced NADH is then exchanged with the second NAD, and the thioester is attacked by a nucleophilic inorganic phosphate to produce BPG.
  Evidence for the pathway: curator inference
Step 2 of 5: Phosphoglycerate kinase, gene pgk (b2926), UniProt P0A799, EC 2.7.2.3
  (2R)-3-phosphoglycerate + ATP = (2R)-3-phospho-glyceroyl phosphate + ADP [RHEA:14801]
  Location: Cytoplasm
Step 3 of 5: 2,3-bisphosphoglycerate-dependent phosphoglycerate mutase, gene gpmA (b0755), UniProt P62707, EC 5.4.2.11
  (2R)-2-phosphoglycerate = (2R)-3-phosphoglycerate [RHEA:15901] PMID:10437801
  Regulation: Strongly inhibited by vanadate.
  Function: Catalyzes the interconversion of 2-phosphoglycerate and 3-phosphoglycerate.
  Evidence for the pathway: by sequence model
Step 3 of 5: Probable phosphoglycerate mutase GpmB, gene gpmB (b4395), UniProt P0A7A2, EC 5.4.2.-
  (2R)-2-phosphoglycerate = (2R)-3-phosphoglycerate [RHEA:15901]
  Evidence for the pathway: by sequence model
Step 3 of 5: 2,3-bisphosphoglycerate-independent phosphoglycerate mutase, gene gpmI (b3612), UniProt P37689, EC 5.4.2.12
  (2R)-2-phosphoglycerate = (2R)-3-phosphoglycerate [RHEA:15901] PMID:10437801
  Cofactors: Mn(2+)
  Regulation: Insensitive to vanadate.
  Evidence for the pathway: curator inference
Step 4 of 5: Enolase, gene eno (b2779), UniProt P0A6P9, EC 4.2.1.11
  (2R)-2-phosphoglycerate <=> phosphoenolpyruvate + H2O [RHEA:10164] PMID:2513001, PMID:30714720, PMID:4942326
  Cofactors: Mg(2+)
  Regulation: The covalent binding to the substrate (probably 2-PG) at Lys-342 causes inactivation of the enzyme, and possibly serves as a signal for the export of the protein; most substrate-bound protein is in the growth medium (PubMed:15003462). Inhibited by fluoride ion in the presence of phosphate (PubMed:4942326). Phosphorylation increases the reverse reaction (PEP as substrate) (PubMed:2513001). Binds to and is inhibited by tropolone antibiotics (PubMed:30714720).
  Location: Cytoplasm. Cytoplasm, cytoskeleton. Secreted. Cell surface
  Function: Catalyzes the reversible conversion of 2-phosphoglycerate (2-PG) into phosphoenolpyruvate (PEP) (PubMed:2513001, PubMed:4942326). It is essential for the degradation of carbohydrates via glycolysis.
  Function: Part of the RNA degradosome, a multi-enzyme complex involved in RNA processing and messenger RNA degradation (PubMed:8610017, PubMed:9732274). Its interaction with RNase E is important for the turnover of mRNA, in particular on transcripts encoding enzymes of energy-generating metabolic routes (PubMed:14981237). Its presence in the degradosome is required for the response to excess phosphosugar (PubMed:15522087). May play a regulatory role in the degradation of specific RNAs, such as ptsG mRNA, therefore linking cellular metabolic status with post-translational gene regulation (PubMed:15522087).
  Evidence for the pathway: by sequence model
Step 5 of 5: Pyruvate kinase II, gene pykA (b1854), UniProt P21599, EC 2.7.1.40
  phosphoenolpyruvate + ADP + H(+) => pyruvate + ATP [RHEA:18157]
  Cofactors: Mg(2+), K(+)
  Regulation: Allosterically activated by AMP and by several sugar phosphates. Belongs to type II PK.
  Function: Catalyzes the formation of pyruvate in the last step of glycolysis, it is irreversible under physiological conditions. The reaction is critical for the control of metabolic flux in the second part of glycolysis.
Step 5 of 5: Pyruvate kinase I, gene pykF (b1676), UniProt P0AD61, EC 2.7.1.40
  phosphoenolpyruvate + ADP + H(+) => pyruvate + ATP [RHEA:18157] PMID:10751408, PMID:7011316
  Cofactors: Mg(2+), K(+)
  Regulation: Belongs to type I PK; fructose 1,6-bisphosphate-activated.
